L-lysine fermentation to acetate and butanoate

Source: MetaCyc pathway diagram

Identifier: P163-PWY

Processes:
1. lys => L-β-lysine
   catalysed by: KamA (needs or is activated by SAM, PLP, Fe2+) (inhibited by D-cycloserine, isoniazid, D-penicillamine, S-(2-aminoethyl)-L-cysteine, SAH, hydroxylamine, o-phenanthroline, 2,2'-dipyridyl, Co2+); KamA
2. L-β-lysine => (3S,5S)-3,5-diaminohexanoate
   catalysed by: lysine-5,6-aminomutase (KamD, KamE); lysine 5,6-aminomutase (KamE, KamD) (needs or is activated by adenosylcobalamin, PLP) (inhibited by Na+, ammonium, hydroxylamine, Rb+, K+, sodium tetrahydridoborate, Cs+, phenylhydrazine, isoniazid, hydrazine, Li+)
3. (3S,5S)-3,5-diaminohexanoate + NAD+ + H2O => NADH + ammonium + (S)-5-amino-3-oxohexanoate + H+
   catalysed by: Kdd; L-erythro-3,5-diaminohexanoate dehydrogenase (inhibited by NADH, (3R,5R)-3,5-diammoniohexanoate)
4. acetyl-CoA + (S)-5-amino-3-oxohexanoate <=> acetoacetate + (S)-3-aminobutanoyl-CoA
   catalysed by: 3-keto-5-aminohexanoate cleavage enzyme (needs or is activated by Mn2+, Co2+) (inhibited by 5,5'-dithio-bis-2-nitrobenzoate, Cu2+, p-chloromercuribenzoate, phosphate, Zn2+, EDTA); Kce (inhibited by phosphate, 2-mercaptoethanol, Mn2+, Co2+, EDTA)
5. (S)-3-aminobutanoyl-CoA <=> ammonium + crotonyl-CoA
   catalysed by: Kal; L-3-aminobutyryl coenzyme A deaminase (needs or is activated by L-dithiothreitol) (inhibited by p-chloromercuribenzoate, Ca2+, Mg2+, N-ethylmaleimide, iodoacetamide, 6,6'-dithiodinicotinate)
6. crotonyl-CoA + a reduced electron-transfer flavoprotein <=> an oxidized electron-transfer flavoprotein + H+ + butanoyl-CoA
   catalysed by: butyryl-CoA dehydrogenase; Bcd; SCAD
7. acetoacetate + butanoyl-CoA => acetoacetyl-CoA + butanoate
   catalysed by: butyryl-CoA:acetoacetate CoA-transferase; butyryl-CoA:acetoacetate CoA-transferase (butyryl-CoA:acetoacetate CoA-transferase α subunit, butyryl-CoA:acetoacetate CoA-transferase β subunit)
8. coenzyme A + acetoacetyl-CoA <=> 2 acetyl-CoA
   catalysed by: MvaE (inhibited by coenzyme A); mitochondrial acetyl-CoA acetyltransferase (needs or is activated by Na+ [mitochondrial matrix], K+ [mitochondrial matrix]); BktB; acetyl-CoA acetyltransferase; AtoB (inhibited by acetoacetyl-CoA); cytosolic acetyl-CoA acetyltransferase; acetyl-CoA C-acetyltransferase; PhaA; acetoacetyl-CoA thiolase; Thl (inhibited by coenzyme A, 5,5'-dithio-bis-2-nitrobenzoate, butanoyl-CoA, ATP, iodoacetamide); PhbA; Erg10
9. phosphate + acetyl-CoA <=> coenzyme A + acetyl phosphate
   catalysed by: phosphotransacetylase; Pta (needs or is activated by Mg2+, ammonium chloride) (inhibited by ammonium sulfate); Pta (needs or is activated by phosphoenolpyruvate, pyruvate) (inhibited by NADPH, ADP, ATP, pyruvate, phosphoenolpyruvate, NADH); EutD (needs or is activated by pyruvate); Pta; Cre09.g396650.t1.1 [chloroplast]; Pta (needs or is activated by K+, ammonium) (inhibited by Na+); phosphate acetyltransferase; Pta [plasma membrane] (needs or is activated by K+ [plasma membrane]) (inhibited by arsenate [plasma membrane], phosphate [plasma membrane], Na+ [plasma membrane], sulfate [plasma membrane]); PduL
10. acetyl phosphate + ADP <=> ATP + acetate
   catalysed by: AckA (needs or is activated by Mg2+) (inhibited by p-chloromercuribenzoate); acetate kinase; AckA (needs or is activated by Mn2+) (inhibited by Hg2+, p-hydroxymercuribenzoate); PurT; acetate kinase (needs or is activated by Mg2+); EutQ; 129982 [chloroplast]; AckA; Ack (needs or is activated by Mg2+) (inhibited by diethylpyrocarbonate, phenylglyoxal); EutP
